Pathway figure: DEGs from GSE49028 dataset of binge ethanol-treated mice on signaling pathways related to anxiety and locomotor activity
Paper: Sex dependent correlation of spleen atrophy and behavior deficits induced by binge treatment with ethanol in rodent models. Jonathan Zhang, et al. NeuroImmune Pharm Ther. 2024 Dec 11;4(1). PMC12041846, F6C
Possible Homo sapiens genes, matched automatically to the figure's text: CHAT, SLC18A3, SLC5A7, CHRM2, CHRM4, CHRM5, CHRM1, KCNJ2, ACHE, CHRM3, JAK2, GNAQ, CHRNA7, FYN, KEAP1, NFE2L2, TNF, IL6, NOS2, HMOX1, BCL2, TH, NGFR

Caption: Regulation of DEGs from GSE49028 dataset of binge ethanol-treated mice on signaling pathways related to anxiety and locomotor activity. Regulation of acetylcholine receptor signaling pathway through overlay of DEGs onto acetylcholine receptor signaling pathway. Survival of neurons was predicted to be inhibited. Neuroinflammation and anti-inflammatory response were predicted to be activated (z-score activation=−0.302, −log(p-value)=1.72)
